Relations of Homo sapiens DSCAM-AS1 in Comparative Toxicogenomics Database, through Pathway Commons
This database curates links between chemicals and genes. Its gene-to-gene pairs are inferred by rule, often only because both genes are linked to the same chemical, so the cited papers may not show a direct effect.

DSCAM-AS1 has its expression controlled by PIK3CA [PMID 20453058].